Pathway figure: Reconstruction of the metabolic pathways utilized for de novo syntheses of amino acids as derived from isotopologue profiling with [U-13C6]glucose and [1,2-13C2]glucose
Paper: Characterization of the Pivotal Carbon Metabolism of Streptococcus suis Serotype 2 under ex Vivo and Chemically Defined in Vitro Conditions by Isotopologue Profiling. Jörg Willenborg, et al. J Biol Chem. 2015 Feb 27;290(9):5840-5854. PMC4342492, F3

Caption: Reconstruction of the metabolic pathways utilized for de novo syntheses of amino acids as derived from isotopologue profiling with [U-13C6]glucose and [1,2-13C2]glucose. 13C patterns of amino acid isotopologues are indicated by red and green lines, respectively, as deduced from labeling experiments performed with [U-13C6]glucose and [1,2-13C2]glucose. [1,2-13C2]Glucose-derived isotopologue patterns are shown for Ala, Asp, Thr, biosynthesis pathways, and the formation of Gly from Ser only. The three-letter abbreviation of de novo synthesized amino acids is highlighted in red, whereas that of unlabeled amino acids remains dark blue. Simplified metabolic reactions being part of the EMP pathway and PPP are highlighted by yellow and light blue shading, respectively. Note that in the case of [1,2-13C2]glucose catabolization via PPP, the formation of unlabeled GAP molecules is shown solely. Full metabolic fluxes refer to the Kyoto Encyclopedia of Genes and Genomes database, and arrows indicate the number of metabolic steps needed for biosynthesis of amino acids. Corresponding gene annotations are given in Table S9. Glu-6-P, glucose-6-phosphate; 6-P-glc-1,5-lac, 6-phospho-d-glucono-1,5-lactone; Ery-4-P, erythrose-4-phosphate; DHAP, dihydroxy-acetone-phosphate; PYR, pyruvate; α-KG, α-ketoglutarate.
